DNA replication protein DnaC
KEGG ortholog K02315
Symbol: dnaC

[Pathways]
Homologous recombination (map03440)

[Functional classification]
KEGG Orthology (KO) > Brite Hierarchies > Protein families: genetic information processing > DNA replication proteins
DNA replication proteins > Prokaryotic type > DNA Replication Initiation Factors > Initiation factors (bacterial)

[Genes in model organisms]
Escherichia coli K-12 MG1655: dnaC

[Cross-references]
COG: COG1484

[References]
Arias-Palomo E et al. The bacterial DnaC helicase loader is a DnaB ring breaker. Cell 153:438-48 (2013) doi:10.1016/j.cell.2013.03.006
